# Template2M Predicted Metabolism Pathway (PW176182)

Organism: Homo sapiens
Category: Metabolic

## Summary
Metabolites of Template2M are predicted with biotransformer.

## Proteins
Cytochrome P450 3A4 (CYP3A4, P08684)

## Compounds and other labels in the diagram
Azithromycin; Liver; Trospium

## References
PMID 35536252